Ortholog: suppressor of cytokine signaling 1
KEGG ortholog K04694
Symbol: SOCS1, JAB

Pathways
- Ubiquitin mediated proteolysis (map04120)
- Osteoclast differentiation (map04380)
- JAK-STAT signaling pathway (map04630)
- map04900 (map04900)
- Insulin signaling pathway (map04910)
- Prolactin signaling pathway (map04917)
- Type II diabetes mellitus (map04930)
- Growth hormone synthesis, secretion and action (map04935)
- Toxoplasmosis (map05145)
- MicroRNAs in cancer (map05206)

Diseases
- Familial autoinflammatory syndrome with or without immunodeficiency (H02561)

Functional classification
- KEGG Orthology (KO) > Brite Hierarchies > Protein families: genetic information processing > Ubiquitin system
- Ubiquitin system > Ubiquitin ligases (E3) > Multi subunit type E3 > Cul5 complex > Target recognizing subunit

Genes in model organisms
- Homo sapiens (human): SOCS1
- Mus musculus (house mouse): Socs1
- Rattus norvegicus (rat): Socs1
- Danio rerio (zebrafish): socs1b, socs1a

References
- Ohya Ki et al. SOCS-1/JAB/SSI-1 can bind to and suppress Tec protein-tyrosine kinase. J Biol Chem 272:27178-82 (1997) PMID:9341160
- Rui L et al. SOCS-1 and SOCS-3 block insulin signaling by ubiquitin-mediated degradation of IRS1 and IRS2. J Biol Chem 277:42394-8 (2002) doi:10.1074/jbc.C200444200
- Kamizono S et al. The SOCS box of SOCS-1 accelerates ubiquitin-dependent proteolysis of TEL-JAK2. J Biol Chem 276:12530-8 (2001) doi:10.1074/jbc.M010074200
